Cofactor and Prosthetic Group Biosynthesis, Pantothenate and CoA Biosynthesis in Pseudomonas putida KT2440
Subsystem of iJN1463, a genome-scale metabolic model of Pseudomonas putida KT2440. It holds 10 reactions and 13 genes.

reaction | equation | compartment | EC | gene rule | PMID
3-methyl-2-oxobutanoate hydroxymethyltransferase | 3-Methyl-2-oxobutanoate + H2O + 5,10-Methylenetetrahydrofolate -> 2-Dehydropantoate + 5,6,7,8-Tetrahydrofolate | cytosol | 2.1.2.11 | panB | -
2-dehydropantoate 2-reductase | 2-Dehydropantoate + H+ + NADPH -> NADP+ + (R)-Pantoate | cytosol | 1.1.1.169 | PP_2998 or panE or PP_2325 | -
Pantothenate synthase | Beta-Alanine + ATP + (R)-Pantoate -> AMP + H+ + (R)-Pantothenate + Diphosphate | cytosol | 6.3.2.1 | panC | -
Pantothenate kinase | ATP + (R)-Pantothenate -> D-4'-Phosphopantothenate + ADP + H+ | cytosol | 2.7.1.33 | coaX | -
Phosphopantothenate-cysteine ligase | D-4'-Phosphopantothenate + CTP + L-Cysteine -> N-((R)-4-Phosphopantothenoyl)-L-cysteine + CMP + H+ + Diphosphate | cytosol | 6.3.2.5 | dfp | -
Phosphopantothenoylcysteine decarboxylase | N-((R)-4-Phosphopantothenoyl)-L-cysteine + H+ -> CO2 + Pantetheine 4'-phosphate | cytosol | 4.1.1.36 | dfp | -
Pantetheine-phosphate adenylyltransferase | ATP + H+ + Pantetheine 4'-phosphate -> Dephospho-CoA + Diphosphate | cytosol | 2.7.7.3 | coaD | -
Dephospho-CoA kinase | ATP + Dephospho-CoA -> ADP + CoA + H+ | cytosol | 2.7.1.24 | coaE | -
ATP:pantetheine-4'-phosphate adenylyltransferase | ATP + 2 H+ + Pantetheine 4'-phosphate -> Dephospho-CoA + Diphosphate | cytosol | 2.7.7.3 | coaD | -
Acetolactate synthase | H+ + 2 Pyruvate -> (S)-2-Acetolactate + CO2 | cytosol | 2.2.1.6 | (ilvH and ilvI) or PP_1157 or PP_3365 | -